Schematic elucidation of the FA pathway mechanism used during DNA repair
Fanconi Anemia Pathway: Mechanisms of Breast Cancer Predisposition Development and Potential Therapeutic Targets. Can-Bin Fang, et al. Front Cell Dev Biol. 2020;8:160. PMC7142266, FIGURE 1

The schematic elucidation of the FA pathway mechanism used during DNA repair. In response to exogenous and/or endogenous damage, 8 FA genes (FANCA, FANCB, FANCC, FANCE, FANCF, FANCG, FANCL, and FANCM) were assembled into the FA core complex, which functioned as a nuclear E3 ubiquitin ligase complex, to monoubiquitinate the I-D heterodimer. The monoubiquitinated I-D heterodimer was localized to the damaged chromatin, and interacted with DNA-repair proteins and other FA proteins (FANCD1, FANCDN, FANCJ, and FANCS) in the FA pathway, to conduct the repair process through homologous recombination (HR). After the damage was repaired, monoubiquitin was removed from the I-D complex by a de-ubiquitylation enzyme, Ubiquitin Specific Peptidase 1 (USP1), to “turn off” the network.

Text mining of the figure suggests these Homo sapiens genes: ATR, PALB2, USP1, FAN1, ERCC1, SLX4
